EC 3.1.21.2: deoxyribonuclease IV

Other names: deoxyribonuclease IV (phage T4-induced); endodeoxyribonuclease IV (phage T4-induced); endonuclease II; endonuclease IV
Class: Hydrolases (EC 3.-.-.-) > Acting on ester bonds (EC 3.1.-.-) > Endodeoxyribonucleases producing 5'-phosphomonoesters (EC 3.1.21.-)
Reaction catalysed:
- Endonucleolytic cleavage to 5'-phosphooligonucleotide end-products
Comments:
- The enzyme is an apurinic/apyrimidinic (AP) site endonuclease that primes DNA repair synthesis at AP sites.
- It specifically cleaves the DNA backbone at AP sites and also removes 3' DNA-blocking groups such as 3' phosphates, 3' phosphoglycolates, and 3' alpha,beta-unsaturated aldehydes that arise from oxidative base damage and the activity of combined glycosylase/lyase enzymes.
- It is also the only known repair enzyme that is able to cleave the DNA backbone 5' of the oxidative lesion alpha-deoxyadenosine.
- The enzyme has a strong preference for single-stranded DNA.
- Formerly EC 3.1.4.30.
Cofactors recorded on its proteins: Zn(2+) (269), Mn(2+) (1)

Swiss-Prot proteins (271 in 271 organisms):
- Acanthamoeba polyphaga mimivirus (APMV): MIMI_R296 (Q5UPY4)
- Acholeplasma laidlawii (strain PG-8A): nfo (A9NFH1)
- Actinobacillus pleuropneumoniae serotype 3 (strain JL03): nfo (B0BTA9)
- Actinobacillus pleuropneumoniae serotype 5b (strain L20): nfo (A3MZ76)
- Actinobacillus pleuropneumoniae serotype 7 (strain AP76): nfo (B3H0M0)
- Aeromonas hydrophila subsp. hydrophila (strain ATCC 7966 / DSM 30187 / BCRC 13018 / CCUG 14551 / JCM 1027 / KCTC 2358 / NCIMB 9240 / NCTC 8049): nfo (A0KK26)
- Aeromonas salmonicida (strain A449): nfo (A4SMZ0)
- Akkermansia muciniphila (strain ATCC BAA-835 / DSM 22959 / JCM 33894 / BCRC 81048 / CCUG 64013 / CIP 107961 / Muc): nfo (B2UQE3)
- Aliarcobacter butzleri (strain RM4018) (Arcobacter butzleri): nfo (A8EWW1)
- Alkaliphilus oremlandii (strain OhILAs) (Clostridium oremlandii (strain OhILAs)): nfo (A8ML82)
- Anoxybacillus flavithermus (strain DSM 21510 / WK1): nfo (B7GH81)
- Aquifex aeolicus (strain VF5): nfo (O67551)
- Aster yellows witches'-broom phytoplasma (strain AYWB): nfo (Q2NJF9)
- Bacillus anthracis: nfo (Q81LV1)
- Bacillus anthracis (strain A0248): nfo (C3P8J1)
- Bacillus anthracis (strain CDC 684 / NRRL 3495): nfo (C3LKW3)
- Bacillus cereus (strain 03BB102): nfo (C1ES07)
- Bacillus cereus (strain AH187): nfo (B7HPI4)
- Bacillus cereus (strain AH820): nfo (B7JN09)
- Bacillus cereus (strain ATCC 14579 / DSM 31 / CCUG 7414 / JCM 2152 / NBRC 15305 / NCIMB 9373 / NCTC 2599 / NRRL B-3711): nfo (Q818H3)
- Bacillus cereus (strain B4264): nfo (B7HCQ9)
- Bacillus cereus (strain G9842): nfo (B7IYD6)
- Bacillus cereus (strain Q1): nfo (B9IY53)
- Bacillus cereus (strain ZK / E33L): nfo (Q634Q3)
- Bacillus cytotoxicus (strain DSM 22905 / CIP 110041 / 391-98 / NVH 391-98): nfo (A7GSY1)
- Bacillus licheniformis (strain ATCC 14580 / DSM 13 / JCM 2505 / CCUG 7422 / NBRC 12200 / NCIMB 9375 / NCTC 10341 / NRRL NRS-1264 / Gibson 46): nfo (Q65HA0)
- Bacillus mycoides (strain KBAB4) (Bacillus weihenstephanensis): nfo (A9VHR4)
- Bacillus subtilis (strain 168): nfo (P54476)
- Bacillus thuringiensis (strain Al Hakam): nfo (A0RIQ8)
- Bacillus thuringiensis subsp. konkukian (strain 97-27): nfo (Q6HDN3)
- Bacillus velezensis (strain DSM 23117 / BGSC 10A6 / LMG 26770 / FZB42) (Bacillus amyloliquefaciens subsp. plantarum): nfo (A7Z6S8)
- Bacteroides fragilis (strain ATCC 25285 / DSM 2151 / CCUG 4856 / JCM 11019 / LMG 10263 / NCTC 9343 / Onslow / VPI 2553 / EN-2): nfo (Q5LG28)
- Bacteroides fragilis (strain YCH46): nfo (Q64WY5)
- Bacteroides thetaiotaomicron (strain ATCC 29148 / DSM 2079 / JCM 5827 / CCUG 10774 / NCTC 10582 / VPI-5482 / E50): nfo (Q89YT0)
- Bifidobacterium longum (strain DJO10A): nfo (B3DS13)
- Bifidobacterium longum (strain NCC 2705): nfo (Q8G689)
- Bifidobacterium longum subsp. infantis (strain ATCC 15697 / DSM 20088 / JCM 1222 / NCTC 11817 / S12): nfo (B7GRN1)
- Buchnera aphidicola subsp. Acyrthosiphon pisum (strain 5A): nfo (B8D8T8)
- Buchnera aphidicola subsp. Acyrthosiphon pisum (strain APS) (Acyrthosiphon pisum symbiotic bacterium): nfo (P57237)
- Buchnera aphidicola subsp. Acyrthosiphon pisum (strain Tuc7): nfo (B8D742)
- Buchnera aphidicola subsp. Baizongia pistaciae (strain Bp): nfo (P59496)
- Buchnera aphidicola subsp. Schizaphis graminum (strain Sg): nfo (P59058)
- Campylobacter concisus (strain 13826): nfo (A8Z6D9)
- Campylobacter curvus (strain 525.92): nfo (A7GW36)
- Campylobacter fetus subsp. fetus (strain 82-40): nfo (A0RRG4)
- Campylobacter hominis (strain ATCC BAA-381 / DSM 21671 / CCUG 45161 / LMG 19568 / NCTC 13146 / CH001A): nfo (A7I010)
- Carboxydothermus hydrogenoformans (strain ATCC BAA-161 / DSM 6008 / Z-2901): nfo (Q3ABA7)
- Cenarchaeum symbiosum (strain A): nfo (A0RYW7)
- Chlamydia abortus (strain DSM 27085 / S26/3) (Chlamydophila abortus): nfo (Q5L798)
- Chlamydia caviae (strain ATCC VR-813 / DSM 19441 / 03DC25 / GPIC) (Chlamydophila caviae): nfo (Q824X6)
- Chlamydia muridarum (strain MoPn / Nigg): nfo (Q9PJB8)
- Chlamydia pneumoniae (Chlamydophila pneumoniae): nfo (Q9Z7H3)
- Chlamydia trachomatis serovar A (strain ATCC VR-571B / DSM 19440 / HAR-13): nfo (Q3KL70)
- Chlamydia trachomatis serovar D (strain ATCC VR-885 / DSM 19411 / UW-3/Cx): nfo (O84630)
- Chlamydia trachomatis serovar L2 (strain ATCC VR-902B / DSM 19102 / 434/Bu): nfo (B0B8K0)
- Chlamydia trachomatis serovar L2b (strain UCH-1/proctitis): nfo (B0BA79)
- Chlorobaculum parvum (strain DSM 263 / NCIMB 8327) (Chlorobium vibrioforme subsp. thiosulfatophilum): nfo (B3QQA9)
- Chlorobaculum tepidum (strain ATCC 49652 / DSM 12025 / NBRC 103806 / TLS) (Chlorobium tepidum): nfo (Q8KFL0)
- Chlorobium chlorochromatii (strain CaD3): nfo (Q3AT74)
- Chlorobium limicola (strain DSM 245 / NBRC 103803 / 6330): nfo (B3EEJ7)
- Chlorobium luteolum (strain DSM 273 / BCRC 81028 / 2530) (Pelodictyon luteolum): nfo (Q3B5R5)
- Chlorobium phaeobacteroides (strain BS1): nfo (B3ELV8)
- Chlorobium phaeovibrioides (strain DSM 265 / 1930) (Prosthecochloris vibrioformis (strain DSM 265)): nfo (A4SDE2)
- Chloroflexus aggregans (strain MD-66 / DSM 9485): nfo (B8G418)
- Chloroflexus aurantiacus (strain ATCC 29364 / DSM 637 / Y-400-fl): nfo (B9LAM9)
- Chloroflexus aurantiacus (strain ATCC 29366 / DSM 635 / J-10-fl): nfo (A9WII8)
- Citrifermentans bemidjiense (strain ATCC BAA-1014 / DSM 16622 / JCM 12645 / Bem) (Geobacter bemidjiensis): nfo (B5EAS8)
- Citrobacter koseri (strain ATCC BAA-895 / CDC 4225-83 / SGSC4696): nfo (A8AE66)
- Clostridioides difficile (strain 630) (Peptoclostridium difficile): nfo (Q189A4)
- Clostridium beijerinckii (strain ATCC 51743 / NCIMB 8052) (Clostridium acetobutylicum): nfo (A6LQV9)
- Clostridium botulinum (strain Alaska E43 / Type E3): nfo (B2V158)
- Clostridium botulinum (strain Eklund 17B / Type B): nfo (B2TL64)
- Cronobacter sakazakii (strain ATCC BAA-894) (Enterobacter sakazakii): nfo (A7MLL2)
- Desulforapulum autotrophicum (strain ATCC 43914 / DSM 3382 / VKM B-1955 / HRM2) (Desulfobacterium autotrophicum): nfo (C0QMG1)
- Desulfosudis oleivorans (strain DSM 6200 / JCM 39069 / Hxd3) (Desulfococcus oleovorans): nfo (A8ZSE7)
- Desulfotalea psychrophila (strain LSv54 / DSM 12343): nfo (Q6ASE4)
- Dictyostelium discoideum (Social amoeba): apnA (Q966U0)
- Edwardsiella ictaluri (strain 93-146): nfo (C5BCN2)
- Enterobacter sp. (strain 638): nfo (A4WCJ5)
- Enterobacteria phage T3 (Bacteriophage T3): 3 (P20314)
- Enterococcus faecalis (strain ATCC 700802 / V583): nfo (Q834D0)
- Erwinia tasmaniensis (strain DSM 17950 / CFBP 7177 / CIP 109463 / NCPPB 4357 / Et1/99): nfo (B2VIH1)
- Escherichia coli (strain 55989 / EAEC): nfo (B7LAI2)
- Escherichia coli (strain ATCC 8739 / DSM 1576 / NBRC 3972 / NCIMB 8545 / WDCM 00012 / Crooks): nfo (B1IYB0)
- Escherichia coli (strain K12 / DH10B): nfo (B1X857)
- Escherichia coli (strain K12 / MC4100 / BW2952): nfo (C4ZU09)
- Escherichia coli (strain K12): nfo (P0A6C1)
- Escherichia coli (strain SE11): nfo (B6I8L0)
- Escherichia coli (strain SMS-3-5 / SECEC): nfo (B1LKQ6)
- Escherichia coli (strain UTI89 / UPEC): nfo (Q1R9R2)
- Escherichia coli O127:H6 (strain E2348/69 / EPEC): nfo (B7UFH5)
- Escherichia coli O139:H28 (strain E24377A / ETEC): nfo (A7ZNY3)
- Escherichia coli O157:H7: nfo (P0A6C2)
- Escherichia coli O157:H7 (strain EC4115 / EHEC): nfo (B5YWV0)
- Escherichia coli O17:K52:H18 (strain UMN026 / ExPEC): nfo (B7N5C2)
- Escherichia coli O1:K1 / APEC: nfo (A1AD18)
- Escherichia coli O45:K1 (strain S88 / ExPEC): nfo (B7MF74)
- Escherichia coli O6:H1 (strain CFT073 / ATCC 700928 / UPEC): nfo (Q8FFU0)
- Escherichia coli O6:K15:H31 (strain 536 / UPEC): nfo (Q0TFT1)
- Escherichia coli O7:K1 (strain IAI39 / ExPEC): nfo (B7NMX3)
- Escherichia coli O8 (strain IAI1): nfo (B7M507)
- Escherichia coli O81 (strain ED1a): nfo (B7MX24)
- Escherichia coli O9:H4 (strain HS): nfo (A8A222)
- Escherichia fergusonii (strain ATCC 35469 / DSM 13698 / CCUG 18766 / IAM 14443 / JCM 21226 / LMG 7866 / NBRC 102419 / NCTC 12128 / CDC 0568-73): nfo (B7LVB9)
- Escherichia phage T7 (Bacteriophage T7): 3 (P00641)
- Exiguobacterium artemiae (strain DSM 17290 / CCUG 55495 / CIP 109462 / JCM 13490 / 255-15) (Exiguobacterium sibiricum): nfo (B1YL88)
- Finegoldia magna (strain ATCC 29328 / DSM 20472 / WAL 2508) (Peptostreptococcus magnus): nfo (B0S196)
- Geobacillus kaustophilus (strain HTA426): nfo (Q5KX27)
- Geobacillus sp. (strain WCH70): nfo (C5D4R0)
- Geobacillus thermodenitrificans (strain NG80-2): nfo (A4IR02)
- Geobacter sp. (strain M21): nfo (C6DYE3)
- Geobacter sulfurreducens (strain ATCC 51573 / DSM 12127 / PCA): nfo (Q74FS7)
- Geotalea daltonii (strain DSM 22248 / JCM 15807 / FRC-32) (Geobacter daltonii): nfo (B9M4N1)
- Glaesserella parasuis serovar 5 (strain SH0165) (Haemophilus parasuis): nfo (B8F7D1)
- Haemophilus ducreyi (strain 35000HP / ATCC 700724): nfo (Q7VMC4)
- Halalkalibacterium halodurans (strain ATCC BAA-125 / DSM 18197 / FERM 7344 / JCM 9153 / C-125) (Bacillus halodurans): nfo (Q9KD33)
- Haloarcula marismortui (strain ATCC 43049 / DSM 3752 / JCM 8966 / VKM B-1809) (Halobacterium marismortui): nfo (Q5V0S8)
- Halobacterium salinarum (strain ATCC 29341 / DSM 671 / R1): nfo (B0R2U6)
- Halobacterium salinarum (strain ATCC 700922 / JCM 11081 / NRC-1) (Halobacterium halobium): nfo (Q9HSK7)
- Haloquadratum walsbyi (strain DSM 16790 / HBSQ001): nfo (Q18KA6)
- Halorhodospira halophila (strain DSM 244 / SL1) (Ectothiorhodospira halophila (strain DSM 244 / SL1)): nfo (A1WXM0)
- Halothermothrix orenii (strain H 168 / OCM 544 / DSM 9562): nfo (B8CW79)
- Heliobacterium modesticaldum (strain ATCC 51547 / Ice1): nfo (B0TD39)
- Herpetosiphon aurantiacus (strain ATCC 23779 / DSM 785 / 114-95): nfo (A9B5N7)
- Klebsiella pneumoniae subsp. pneumoniae (strain ATCC 700721 / MGH 78578): nfo (A6TBP4)
- Klebsiella variicola (strain 342) (Klebsiella pneumoniae): nfo (B5XP51)
- Lachnoclostridium phytofermentans (strain ATCC 700394 / DSM 18823 / ISDg) (Clostridium phytofermentans): nfo (A9KNS9)
- Lactiplantibacillus plantarum (strain ATCC BAA-793 / NCIMB 8826 / WCFS1) (Lactobacillus plantarum): nfo (Q88VR2)
- Latilactobacillus sakei subsp. sakei (strain 23K) (Lactobacillus sakei subsp. sakei): nfo (Q38XB2)
- Listeria innocua serovar 6a (strain ATCC BAA-680 / CLIP 11262): nfo (Q92BR0)
- Listeria monocytogenes serotype 4b (strain CLIP80459): nfo (C1KV96)
- Listeria monocytogenes serotype 4b (strain F2365): nfo (Q71ZM1)
- Listeria monocytogenes serovar 1/2a (strain ATCC BAA-679 / EGD-e): nfo (Q8Y756)
- Listeria welshimeri serovar 6b (strain ATCC 35897 / DSM 20650 / CCUG 15529 / CIP 8149 / NCTC 11857 / SLCC 5334 / V8): nfo (A0AIQ1)
- Lysinibacillus sphaericus (strain C3-41): nfo (B1HTF6)
- Magnetococcus marinus (strain ATCC BAA-1437 / JCM 17883 / MC-1): nfo (A0L901)
- Malacoplasma penetrans (strain HF-2) (Mycoplasma penetrans): nfo (Q8EWT2)
- Mesomycoplasma hyopneumoniae (strain 232) (Mycoplasma hyopneumoniae): nfo (Q601Y6)
- Mesomycoplasma hyopneumoniae (strain 7448) (Mycoplasma hyopneumoniae): nfo (Q4A8V0)
- Mesomycoplasma hyopneumoniae (strain J / ATCC 25934 / NCTC 10110) (Mycoplasma hyopneumoniae): nfo (Q4AAX4)
- Mesoplasma florum (strain ATCC 33453 / NBRC 100688 / NCTC 11704 / L1) (Acholeplasma florum): nfo (Q6F1D3)
- Metamycoplasma arthritidis (strain 158L3-1) (Mycoplasma arthritidis): nfo (B3PMH1)
- Methanocorpusculum labreanum (strain ATCC 43576 / DSM 4855 / Z): nfo (A2SPZ6)
- Methanoculleus marisnigri (strain ATCC 35101 / DSM 1498 / JR1): nfo (A3CT71)
- Methanosphaera stadtmanae (strain ATCC 43021 / DSM 3091 / JCM 11832 / MCB-3): nfo (Q2NFM3)
- Methanosphaerula palustris (strain ATCC BAA-1556 / DSM 19958 / E1-9c): nfo (B8GKX5)
- Moorella thermoacetica (strain ATCC 39073 / JCM 9320): nfo (Q2RJF1)
- Mycobacterium bovis (strain ATCC BAA-935 / AF2122/97): nfo (P63536)
- Mycobacterium bovis (strain BCG / Pasteur 1173P2): nfo (A1KGF0)
- Mycobacterium bovis (strain BCG / Tokyo 172 / ATCC 35737 / TMC 1019): nfo (C1AL03)
- Mycobacterium leprae (strain Br4923): nfo (B8ZSC5)
- Mycobacterium leprae (strain TN): nfo (P30770)
- Mycobacterium marinum (strain ATCC BAA-535 / M): nfo (B2HSJ8)
- Mycobacterium tuberculosis (strain ATCC 25177 / H37Ra): nfo (A5U056)
- Mycobacterium tuberculosis (strain ATCC 25618 / H37Rv): end (P9WQ13)
- Mycobacterium tuberculosis (strain CDC 1551 / Oshkosh): end (P9WQ12)
- Mycobacterium ulcerans (strain Agy99): nfo (A0PM27)
- Mycoplasma capricolum subsp. capricolum (strain California kid / ATCC 27343 / NCTC 10154): nfo (Q2ST57)
- Mycoplasma mobile (strain ATCC 43663 / 163K / NCTC 11711) (Mesomycoplasma mobile): nfo (Q6KH96)
- Mycoplasma mycoides subsp. mycoides SC (strain CCUG 32753 / NCTC 10114 / PG1): nfo (Q6MUC7)
- Mycoplasmoides gallisepticum (strain R(low / passage 15 / clone 2)) (Mycoplasma gallisepticum): nfo (Q7NBA9)
- Mycoplasmoides genitalium (strain ATCC 33530 / DSM 19775 / NCTC 10195 / G37) (Mycoplasma genitalium): nfo (P47477)
- Mycoplasmoides pneumoniae (strain ATCC 29342 / M129 / Subtype 1) (Mycoplasma pneumoniae): nfo (P75457)
- Mycoplasmopsis agalactiae (strain NCTC 10123 / CIP 59.7 / PG2) (Mycoplasma agalactiae): nfo (A5IYT8)
- Mycoplasmopsis pulmonis (strain UAB CTIP) (Mycoplasma pulmonis): nfo (Q98PU8)
- Mycoplasmopsis synoviae (strain 53) (Mycoplasma synoviae): nfo (Q4A6S5)
- Natranaerobius thermophilus (strain ATCC BAA-1301 / DSM 18059 / JW/NM-WN-LF): nfo (B2A499)
- Natronomonas pharaonis (strain ATCC 35678 / DSM 2160 / CIP 103997 / JCM 8858 / NBRC 14720 / NCIMB 2260 / Gabara) (Halobacterium pharaonis): nfo (Q3IMK8)
- Nautilia profundicola (strain ATCC BAA-1463 / DSM 18972 / AmH): nfo (B9L9K0)
- Nitratidesulfovibrio vulgaris (strain ATCC 29579 / DSM 644 / CCUG 34227 / NCIMB 8303 / VKM B-1760 / Hildenborough) (Desulfovibrio vulgaris): nfo (Q72CQ9)
- Nitratidesulfovibrio vulgaris (strain DP4) (Desulfovibrio vulgaris): nfo (A1VEI5)
- Nitratiruptor sp. (strain SB155-2): nfo (A6Q1P1)
- Nitrosopumilus maritimus (strain SCM1): nfo (A9A555)
- Oceanobacillus iheyensis (strain DSM 14371 / CIP 107618 / JCM 11309 / KCTC 3954 / HTE831): nfo (Q8EPZ2)
- Oleidesulfovibrio alaskensis (strain ATCC BAA-1058 / DSM 17464 / G20) (Desulfovibrio alaskensis): nfo (Q30YP7)
- Onion yellows phytoplasma (strain OY-M): nfo (Q6YQC1)
- Parabacteroides distasonis (strain ATCC 8503 / DSM 20701 / CIP 104284 / JCM 5825 / NCTC 11152): nfo (A6LB99)
- Pectobacterium atrosepticum (strain SCRI 1043 / ATCC BAA-672) (Erwinia carotovora subsp. atroseptica): nfo (Q6D3L8)
- Pectobacterium carotovorum subsp. carotovorum (strain PC1): nfo (C6DEL1)
- Pediococcus pentosaceus (strain ATCC 25745 / CCUG 21536 / LMG 10740 / 183-1w): nfo (Q03F56)
- Pelodictyon phaeoclathratiforme (strain DSM 5477 / BU-1): nfo (B4SE58)
- Persephonella marina (strain DSM 14350 / EX-H1): nfo (C0QRI1)
- Petrotoga mobilis (strain DSM 10674 / SJ95): nfo (A9BJ15)
- Phocaeicola vulgatus (strain ATCC 8482 / DSM 1447 / JCM 5826 / CCUG 4940 / NBRC 14291 / NCTC 11154) (Bacteroides vulgatus): nfo (A6L330)
- Photobacterium profundum (strain SS9): nfo (Q6LUP5)
- Photorhabdus laumondii subsp. laumondii (strain DSM 15139 / CIP 105565 / TT01) (Photorhabdus luminescens subsp. laumondii): nfo (Q7N364)
- Prosthecochloris aestuarii (strain DSM 271 / SK 413): nfo (B4S3I3)
- Proteus mirabilis (strain HI4320): nfo (B4ETA5)
- Protochlamydia amoebophila (strain UWE25): nfo (Q6MED0)
- Salmonella agona (strain SL483): nfo (B5EYQ5)
- Salmonella arizonae (strain ATCC BAA-731 / CDC346-86 / RSK2980): nfo (A9MK49)
- Salmonella choleraesuis (strain SC-B67): nfo (Q57MD6)
- Salmonella dublin (strain CT_02021853): nfo (B5FNK8)
- Salmonella enteritidis PT4 (strain P125109): nfo (B5R173)
- Salmonella gallinarum (strain 287/91 / NCTC 13346): nfo (B5RC42)
- Salmonella heidelberg (strain SL476): nfo (B4TAM6)
- Salmonella newport (strain SL254): nfo (B4SY37)
- Salmonella paratyphi A (strain AKU_12601): nfo (B5BE34)
- Salmonella paratyphi A (strain ATCC 9150 / SARB42): nfo (Q5PE50)
- Salmonella paratyphi B (strain ATCC BAA-1250 / SPB7): nfo (A9N6I5)
- Salmonella paratyphi C (strain RKS4594): nfo (C0Q0T7)
- Salmonella schwarzengrund (strain CVM19633): nfo (B4TNR0)
- Salmonella typhi: nfo (Q8Z593)
- Salmonella typhimurium (strain LT2 / SGSC1412 / ATCC 700720): nfo (Q8ZNK6)
- Serratia proteamaculans (strain 568): nfo (A8GGT5)
- Shigella boydii serotype 18 (strain CDC 3083-94 / BS512): nfo (B2TVT4)
- Shigella boydii serotype 4 (strain Sb227): nfo (Q31YW6)
- Shigella dysenteriae serotype 1 (strain Sd197): nfo (Q32EQ7)
- Shigella flexneri: nfo (Q83QW6)
- Shigella flexneri serotype 5b (strain 8401): nfo (Q0T2W5)
- Shigella sonnei (strain Ss046): nfo (Q3Z047)
- Shouchella clausii (strain KSM-K16) (Alkalihalobacillus clausii): nfo (Q5WHC2)
- Solibacter usitatus (strain Ellin6076): nfo (Q01TU5)
- Staphylococcus aureus (strain COL): nfo (Q5HFK3)
- Staphylococcus aureus (strain JH1): nfo (A6U229)
- Staphylococcus aureus (strain JH9): nfo (A5IT85)
- Staphylococcus aureus (strain MRSA252): nfo (Q6GGE2)
- Staphylococcus aureus (strain MSSA476): nfo (Q6G909)
- Staphylococcus aureus (strain MW2): nfo (P63539)
- Staphylococcus aureus (strain Mu3 / ATCC 700698): nfo (A7X2V2)
- Staphylococcus aureus (strain Mu50 / ATCC 700699): nfo (P63537)
- Staphylococcus aureus (strain N315): nfo (P63538)
- Staphylococcus aureus (strain NCTC 8325 / PS 47): nfo (Q2FY16)
- Staphylococcus aureus (strain Newman): nfo (A6QHA0)
- Staphylococcus aureus (strain USA300 / TCH1516): nfo (A8Z497)
- Staphylococcus aureus (strain USA300): nfo (Q2FGG6)
- Staphylococcus aureus (strain bovine RF122 / ET3-1): nfo (Q2YT22)
- Staphylococcus carnosus (strain TM300): nfo (B9DNM8)
- Staphylococcus epidermidis (strain ATCC 12228 / FDA PCI 1200): nfo (Q8CP25)
- Staphylococcus epidermidis (strain ATCC 35984 / DSM 28319 / BCRC 17069 / CCUG 31568 / BM 3577 / RP62A): nfo (Q5HNZ1)
- Staphylococcus haemolyticus (strain JCSC1435): nfo (Q4L6Q7)
- Staphylococcus saprophyticus subsp. saprophyticus (strain ATCC 15305 / DSM 20229 / NCIMB 8711 / NCTC 7292 / S-41): nfo (Q49Y00)
- Streptomyces avermitilis (strain ATCC 31267 / DSM 46492 / JCM 5070 / NBRC 14893 / NCIMB 12804 / NRRL 8165 / MA-4680): nfo (Q82AG6)
- Streptomyces coelicolor (strain ATCC BAA-471 / A3(2) / M145): nfo (Q9S2N2)
- Sulfurihydrogenibium sp. (strain YO3AOP1): nfo (B2V7A4)
- Sulfurimonas denitrificans (strain ATCC 33889 / DSM 1251) (Thiomicrospira denitrificans (strain ATCC 33889 / DSM 1251)): nfo (Q30PH2)
- Sulfurovum sp. (strain NBC37-1): nfo (A6QCI0)
- Symbiobacterium thermophilum (strain DSM 24528 / JCM 14929 / IAM 14863 / T): nfo (Q67S99)
- Thermoplasma acidophilum (strain ATCC 25905 / DSM 1728 / JCM 9062 / NBRC 15155 / AMRC-C165): nfo (Q9HJS3)
- Thermoplasma volcanium (strain ATCC 51530 / DSM 4299 / JCM 9571 / NBRC 15438 / GSS1): nfo (Q97A09)
- Thermosipho africanus (strain TCF52B): nfo (B7IDS7)
- Thermosipho melanesiensis (strain DSM 12029 / CIP 104789 / BI429): nfo (A6LMU8)
- Thermotoga maritima (strain ATCC 43589 / DSM 3109 / JCM 10099 / NBRC 100826 / MSB8): nfo (Q9WYJ7)
- Thermotoga neapolitana: nfo (O86954)
- Thermotoga neapolitana (strain ATCC 49049 / DSM 4359 / NBRC 107923 / NS-E): nfo (B9KBS2)
- Thermotoga petrophila (strain ATCC BAA-488 / DSM 13995 / JCM 10881 / RKU-1): nfo (A5IK54)
- Thermotoga sp. (strain RQ2): nfo (B1L9C6)
- Thermus thermophilus (strain ATCC BAA-163 / DSM 7039 / HB27): nfo (Q72KH8)
- Tolumonas auensis (strain DSM 9187 / NBRC 110442 / TA 4): nfo (C4LD49)
- Trichlorobacter lovleyi (strain ATCC BAA-1151 / DSM 17278 / SZ) (Geobacter lovleyi): nfo (B3E325)
- Ureaplasma parvum serovar 3 (strain ATCC 700970): nfo (Q9PQI5)
- Ureaplasma urealyticum serovar 10 (strain ATCC 33699 / Western): nfo (B5ZBB4)
- Vibrio campbellii (strain ATCC BAA-1116): nfo (A7MS84)
- Vibrio cholerae serotype O1 (strain ATCC 39315 / El Tor Inaba N16961): nfo (Q9KPK7)
- Vibrio cholerae serotype O1 (strain ATCC 39541 / Classical Ogawa 395 / O395): nfo (A5F5R6)
- Vibrio cholerae serotype O1 (strain M66-2): nfo (C3LQD2)
- Vibrio parahaemolyticus serotype O3:K6 (strain RIMD 2210633): nfo (Q87SC6)
- Vibrio vulnificus (strain CMCP6): nfo (Q8DEP6)
- Vibrio vulnificus (strain YJ016): nfo (Q7MNR1)
- Wolinella succinogenes (strain ATCC 29543 / DSM 1740 / CCUG 13145 / JCM 31913 / LMG 7466 / NCTC 11488 / FDC 602W) (Vibrio succinogenes): nfo (Q7M8B4)
- Yersinia enterocolitica: nfo (P42691)
- Yersinia enterocolitica serotype O:8 / biotype 1B (strain NCTC 13174 / 8081): nfo (A1JLX8)
- Yersinia pestis: nfo (Q8ZGJ1)
- Yersinia pestis (strain Pestoides F): nfo (A4TNA4)
- Yersinia pestis bv. Antiqua (strain Angola): nfo (A9R4S1)
- Yersinia pestis bv. Antiqua (strain Antiqua): nfo (Q1C982)
- Yersinia pestis bv. Antiqua (strain Nepal516): nfo (Q1CG79)
- Yersinia pseudotuberculosis serotype I (strain IP32953): nfo (Q66CR5)
- Yersinia pseudotuberculosis serotype IB (strain PB1/+): nfo (B2K9J1)
- Yersinia pseudotuberculosis serotype O:1b (strain IP 31758): nfo (A7FK62)
- Yersinia pseudotuberculosis serotype O:3 (strain YPIII): nfo (B1JRM5)
